UDP-alpha-D-galactose:kaempferol 3-O-beta-D-galactosyltransferase
KEGG reaction R06808

## Equation
Kaempferol + UDP-alpha-D-galactose <=> Kaempferol-3-O-galactoside + UDP

## Compounds
- UDP (C00015, C9H14N2O12P2)
- UDP-alpha-D-galactose (C00052, C15H24N2O17P2)
- Kaempferol (C05903, C15H10O6)
- Kaempferol-3-O-galactoside (C12626, C21H20O11)

## Substrate-product pairs
- UDP / UDP-alpha-D-galactose (RC00005)
- Kaempferol / Kaempferol-3-O-galactoside (RC00171)

## Pathways
- Flavone and flavonol biosynthesis (map00944)
- Biosynthesis of secondary metabolites (map01110)

## Enzymes
- kaempferol 3-O-galactosyltransferase (EC 2.4.1.234)

## Orthologs
- kaempferol 3-O-beta-D-galactosyltransferase (K13269)

## Comment
- kaempferol 3-O-galactosyltransferase

## Cross-references
- RHEA: 15712
